MNXR166052: 16alpha-hydroxysteroid dehydrogenase

Reaction: NADH + a 16-oxosteroid = a 16alpha-hydroxysteroid + NAD(+)
Not balanced or not checked.
Compounds:
- NADH (MNXM10; chebi:57945), C21H27N7O14P2, charge -2, SMILES NC(=O)C1=CN([C@@H]2O[C@H](COP(=O)([O-])OP(=O)([O-])OC[C@H]3O[C@@H](N4C=NC5=C4N=CN=C5N)[C@H](O)[C@@H]3O)[C@@H](O)[C@H]2O)C=CC1
- a 16-oxosteroid (MNXM734365; chebi:47786), C19H29O*, charge 0, SMILES [*]C1C(=O)CC2C3CCC4CCCCC4(C)C3CCC12C
- a 16alpha-hydroxysteroid (MNXM735124; chebi:16799), C19H31O*, charge 0, SMILES [*]C1[C@H](O)CC2C3CCC4CCCCC4(C)C3CCC21C
- NAD(+) (MNXM8; chebi:57540), C21H26N7O14P2, charge -1, SMILES NC(=O)C1=CC=C[N+]([C@@H]2O[C@H](COP(=O)([O-])OP(=O)([O-])OC[C@H]3O[C@@H](N4C=NC5=C4N=CN=C5N)[C@H](O)[C@@H]3O)[C@@H](O)[C@H]2O)=C1
EC numbers: 1.1.1.147 (16alpha-hydroxysteroid dehydrogenase)

The same reaction in each source database:
- Rhea 19861: a 16alpha-hydroxysteroid + NAD(+) = a 16-oxosteroid + NADH + H(+)
